Organism: Mus musculus
Assembly: Heteropentamer

Components:
1. Chrnd processed chain (Acetylcholine receptor subunit delta, UniProt P02716-PRO_0000000323), 1 copy
2. Chrna1 processed chain (Acetylcholine receptor subunit alpha, UniProt P04756-PRO_0000000306), 2 copies
3. Chrnb1 processed chain (Acetylcholine receptor subunit beta, UniProt P09690-PRO_0000000316), 1 copy
4. Chrne processed chain (Acetylcholine receptor subunit epsilon, UniProt P20782-PRO_0000000330), 1 copy

Ligands: acetylcholine (CHEBI:15355); nicotine (CHEBI:18723)
Evidence: biological system reconstruction evidence based on inference from background scientific knowledge used in manual assertion (ECO:0005547)
References: PMID 15701510, PMID 8334706, PMID 2642001, PMID 15864502

Complex: Muscle-type nicotinic acetylcholine receptor complex, alpha1-beta1-delta-epsilon
Complex Portal accession: CPX-257
Also called: muscle-type nicotinic acetylcholine receptor; alpha1-beta1-delta-epsilon; muscle-type nicotinic cholinergic receptor complex (foetal extrajunctional); muscle-type nicotinic acetylcholine-gated receptor complex (foetal extrajunctional); muscle-type nicotinic acetylcholine-gated receptor-channel complex (foetal extrajunctional); muscle-type nicotinic acetylcholine-gated cation channel complex (foetal extrajunctional); ionotropic acetylcholine receptor complex (foetal extrajunctional); muscle-type nicotinic cholinergic receptor complex, alpha1-beta1-delta-epsilon; muscle-type nicotinic acetylcholine-gated ion channel complex (foetal extrajunctional); muscle-type nicotinic acetylcholine receptor complex (foetal extrajunctional)

A ligand-gated ion channel receptor complex that is sensitive to endogenous achetylcholine and exogenous nicotinic agents. Ligand binding causes a conformational change of the receptor resulting in the formation of a pore that is permeable to Na+ and/or Ca2+ (inward) and K+ (outward) thereby depolarising the neuron and ultimately producing muscle contractions. Mediates fast, short-lived synaptic transmission of neurotransmitters at the neuromuscular junction.

Properties: Consists of 5 subunits, 2x(alpha1), beta1, epsilon and delta subunits.alpha-epsilon and alpha-delta subunit interfaces form the ligand binding sites. The alpha subunit always supplies the ‘plus’-side of the ligand binding interface and determines ligand affinity whilst the other subunits supply the ‘minus’-binding side and determine ligand selectivity. The beta1 subunit can only occupy the 5th position and does not contribute to the ligand binding interfaces. Each subunit has four transmembrane domains and the transmembrane domains 2 line the channel influencing channel conductance and ion selectivity. Signal sequences guide cotranslational assembly in the ER membrane. Signal sequences guide cotranslational assembly in the ER membrane. Palmitoylation of cysteine residues during assembly influence cell-specific expression on the plasma membrane. N-linked, NH2-terminal glycosylation is required for insertion into the plasma membrane. Phosphorylation of the cytoplasmic loop regulates assembly, expression and function. The subunits for theses receptors are highy conserved from rays to human but experimental evidence only exists from two ray species (CPX-2187 & CPX-2635). MW ~290 kD for pentamer.

Gene Ontology: acetylcholine-gated cation channel activity (GO:0022848); nicotinic acetylcholine-gated receptor-channel complex (GO:0005892); acetylcholine binding (GO:0042166); acetylcholine receptor signaling pathway (GO:0095500)